A human disease entry

[Genes]
ACOX1 (acyl-CoA oxidase 1)

[Pathways]
Biosynthesis of unsaturated fatty acids (hsa01040)
Peroxisome (hsa04146)

[Networks]
beta-Oxidation in peroxisome (nt06021)

This disease is Peroxisomal acyl-CoA oxidase deficiency.
KEGG disease H02096
Category: Inherited metabolic disorder

Peroxisomal acyl-CoA oxidase deficiency is an autosomal recessive inborn error of peroxisomal fatty acid oxidation due to a deficiency of straight-chain acyl-CoA oxidase (ACOX1). The biochemical hallmark of this disorder is the accumulation of very long-chain fatty acids. Clinically, it is characterized by neonatal hypotonia, seizures, severely delayed psychomotor development, and neurological deterioration.

[Parent group]
Peroxisomal beta-oxidation enzyme deficiency

[Classification]
Human diseases in ICD-11 classification > 05 Endocrine, nutritional or metabolic diseases > Metabolic disorders > Inborn errors of metabolism > 5C57  Peroxisomal diseases
Pathway-based classification of diseases > Lipid/glycolipid metabolism > nt06021  beta-Oxidation in peroxisome

[Cross-references]
ICD-11: 5C57.1
MeSH: C536662
OMIM: 264470

[References]
Carrozzo R et al. Peroxisomal acyl-CoA-oxidase deficiency: two new cases. Am J Med Genet A 146A:1676-81 (2008) doi:10.1002/ajmg.a.32298
Ferdinandusse S et al. Clinical, biochemical, and mutational spectrum of peroxisomal acyl-coenzyme A oxidase deficiency. Hum Mutat 28:904-12 (2007) doi:10.1002/humu.20535
